# dethiobiotin synthase (Dethiobiotin synthetase, bioD, UniProt P13000)

Organism: Escherichia coli K-12
EC: 6.3.3.3

## Function
Involved in magnesium ion binding. ATP + 7,8-diaminononanoate + CO(2) = ADP + phosphate + dethiobiotin.

## Reactions catalysed
7,8-Diaminononanoate + Adenosine triphosphate + Carbon dioxide => Dethiobiotin + Adenosine diphosphate + Phosphate

## Reactions it takes part in
bioD => dethiobiotin synthase